Ncor1: innate immunity interactions
Curated in InnateDB. Organism: Mus musculus.

Ccl17 interacts with Ncor1 (physical association; Ccl17 dna). chromatin immunoprecipitation assays, macrophage, PMID 19299558
Complex of 3 interactors (physical association). anti bait coimmunoprecipitation, fibroblast, embryonic fibroblast cell line, PMID 22253232
Complex of 3 interactors (physical association; Ccl2 dna). chromatin immunoprecipitation assays, macrophage, PMID 19299558
Cxcl10 interacts with Ncor1 (physical association; Cxcl10 dna). chromatin immunoprecipitation assays, macrophage, PMID 19299558
Cxcl2 interacts with Ncor1 (physical association; Cxcl2 dna). chromatin immunoprecipitation assays, macrophage, PMID 19299558
Cxcl9 interacts with Ncor1 (physical association; Cxcl9 dna). chromatin immunoprecipitation assays, macrophage, PMID 19299558
Mmp13 interacts with Ncor1 (physical association; Mmp13 dna). chromatin immunoprecipitation assays, macrophage, PMID 19299558
Ncor1 interacts with Ccl2 (physical association; Ccl2 dna). chromatin immunoprecipitation assays, macrophage, PMID 19299558
Ncor1 interacts with Ccl4 (physical association; Ccl4 dna). chromatin immunoprecipitation assays, macrophage, PMID 19299558
Ncor1 interacts with Il1b (physical association; Il1b dna). chromatin immunoprecipitation assays, macrophage, PMID 19299558
Ncor1 interacts with Nos2 (physical association; Nos2 dna). chromatin immunoprecipitation assays, macrophage, PMID 19299558
Tab2 physically interacts with Ncor1 (physical interaction). two hybrid, PMID 12150997
Tet2 interacts with Ncor1 (physical association). coimmunoprecipitation, dendritic cell, bone marrow, PMID 26287468